Ortholog: stathmin 2/3/4
KEGG ortholog K26158
Symbol: STMN2_3_4

Functional classification:
* KEGG Orthology (KO) > Brite Hierarchies > Protein families: signaling and cellular processes > Cytoskeleton proteins
* Cytoskeleton proteins > Eukaryotic cytoskeleton proteins > Microtubules > Tubulin-binding proteins > Stathmin

Genes in model organisms:
* Homo sapiens (human): STMN2, STMN3, STMN4
* Mus musculus (house mouse): Stmn2, Stmn3, Stmn4
* Rattus norvegicus (rat): Stmn3, Stmn4, Stmn2
* Danio rerio (zebrafish): stmn2b, stmn4, stmn4l, stmn2a, stmn3

References:
* Okazaki T et al. SCG10, a neuron-specific growth-associated protein in Alzheimer's disease. Neurobiol Aging 16:883-94 (1995) PMID:8622778
* Ozon S et al. SCLIP: a novel SCG10-like protein of the stathmin family expressed in the nervous system. J Neurochem 70:2386-96 (1998) PMID:9603203
* Martel G et al. Genetic Demonstration of a Role for Stathmin in Adult Hippocampal Neurogenesis, Spinogenesis, and NMDA Receptor-Dependent Memory. J Neurosci 36:1185-202 (2016) PMID:26818507
